Reaction: UDP + H(+) + 2'''-N-Acetyl-6'''-deamino-6'''-hydroxyparomomycin II = UDP-N-acetyl-alpha-D-glucosamine + 5-Ribosylparomamine
Mass and charge balanced.
Compounds:
- UDP (MNXM1102128; chebi:58223), C9H11N2O12P2, charge -3, SMILES O=C1C=CN([C@@H]2O[C@H](COP(=O)([O-])OP(=O)([O-])[O-])[C@@H](O)[C@H]2O)C(=O)N1
- H(+) (MNXM1; mnx:PROTON), H, charge 1, SMILES [H+]
- 2'''-N-Acetyl-6'''-deamino-6'''-hydroxyparomomycin II (MNXM97376; chebi:190268), C25H46N4O16, charge 0, SMILES CC(=O)N[C@H]1[C@@H](O[C@H]2[C@@H](O)[C@H](O[C@@H]3[C@@H](O)[C@H](N)C[C@H](N)[C@H]3O[C@H]3O[C@H](CO)[C@@H](O)[C@H](O)[C@H]3N)O[C@@H]2CO)O[C@H](CO)[C@@H](O)[C@@H]1O
- UDP-N-acetyl-alpha-D-glucosamine (MNXM1104529; chebi:57705), C17H25N3O17P2, charge -2, SMILES CC(=O)N[C@H]1[C@@H](OP(=O)([O-])OP(=O)([O-])OC[C@H]2O[C@@H](N3C=CC(=O)NC3=O)[C@H](O)[C@@H]2O)O[C@H](CO)[C@@H](O)[C@@H]1O
- 5-Ribosylparomamine (MNXM38296; chebi:81450), C17H33N3O11, charge 0, SMILES N[C@H]1[C@@H](O[C@H]2[C@H](O[C@@H]3O[C@H](CO)[C@@H](O)[C@H]3O)[C@@H](O)[C@H](N)C[C@@H]2N)O[C@H](CO)[C@@H](O)[C@@H]1O

The same reaction in each source database:
- KEGG: UDP-N-acetyl-alpha-D-glucosamine + 5-Ribosylparomamine <=> UDP + 2'''-N-Acetyl-6'''-deamino-6'''-hydroxyparomomycin II
- MetaCyc: UDP-N-acetyl-alpha-D-glucosamine + 5-ribosylparomamine => 2'''-acetyl-6'''-hydroxyparomomycin + UDP + H+
- ModelSEED: UDP-N-acetylglucosamine + Ribosylparomamine = UDP + 2'''-acetyl-6'''-hydroxyparomomycin

Names: UDP-N-acetyl-alpha-D-glucosamine:5-ribosylparomamine N-acetyl-D-glucosaminyltransferase; UDP-GlcNAc:ribosylparomamine N-acetylglucosaminyltransferase; RXN-13209.c
EC numbers: 2.4.1; 2.4.1.-
Source identifiers: KEGG R11282, MetaCyc RXN-13209, ModelSEED rxn23468
MetaNetX MNXR114580
